SPHK1 (Homo sapiens): relations recorded in NCI Pathway Interaction Database
Pathway Commons derived these pairs by rule from the database's reactions. Any PMIDs belong to those reactions, and may not test the pair.

SPHK1 catalyses a step that follows the step catalysed by ASAH1 [PMID 8413613, 10463951]; PDGFA [PMID 8413613, 10463951].